Reaction: carotenoid beta-ring:acceptor oxidoreductase/methyltranferase (chi-ring forming)
KEGG reaction R12116

## Equation
Carotenoid beta-end group + 2 Acceptor <=> Carotenoid chi-end group + 2 Reduced acceptor

## Compounds
- Acceptor (C00028)
- Reduced acceptor (C00030)
- Carotenoid beta-end group (C21915, C19H27R)
- Carotenoid chi-end group (C21917, C19H23R)

## Enzymes
- carotenoid chi-ring synthase (EC 1.3.99.40)
